MNXR186325: reaction in the MetaNetX namespace

Reaction: 2 Alcohols = Alkyl-Hydro-Peroxides + RH
Not balanced or not checked.
Compounds:
- Alcohols (MNXM491162; seedM:cpd22318), HO*, charge 0, SMILES [*]O[H]
- Alkyl-Hydro-Peroxides (MNXM491193; seedM:cpd22337), HO2*, charge 0, SMILES [*]OO[H]
- RH (MNXM730255; seedM:cpd11855), *, charge 0, SMILES [*]

The same reaction in each source database:
- ModelSEED rxn45474: RH + Alkyl-Hydro-Peroxides = 2 Alcohols
